Dichlorvos
Oncorhynchus mykiss, Comparative Toxicogenomics Database, MeSH D004006

Dichlorvos results in increased expression of mRNA:
- CYP1A, MT1X (PMID 21665904)
